Relations of Homo sapiens SCN1A in Comparative Toxicogenomics Database, through Pathway Commons
Pathway Commons computed the links between genes from records about chemicals. Many just mean that two genes share a chemical or a treatment in the cited papers.

SCN1A has its expression controlled by NOG [PMID 27188386].
SCN1A is affected by 17beta-estradiol [PMID 20106945, 21632981]; 2,3,7,8-tetrachlorodibenzodioxine [PMID 20106945, 21632981, 26159488]; Arsenic [PMID 25304211]; aflatoxin B1 [PMID 20106945, 21632981, 23630614, 32234424]; all-trans-retinoic acid [PMID 21934132]; azathioprine [PMID 22623647]; benzo[a]pyrene [PMID 20106945, 21632981, 22316170]; bisphenol A [PMID 25181051, 30903817]; cannabidiol [PMID 30219789]; copper(II) sulfate [PMID 19549813]; cyclosporin A [PMID 25562108]; cypermethrin [PMID 36063984]; dorsomorphin [PMID 27188386]; endosulfan [PMID 26159488]; entinostat [PMID 27188386]; fulvestrant [PMID 31601247]; nickel atom [PMID 14575637]; perfluorohexanesulfonic acid [PMID 25812627]; perfluorononanoic acid [PMID 25812627]; perfluorooctane-1-sulfonic acid [PMID 25812627]; perfluorooctanoic acid [PMID 25812627]; quercetin [PMID 21632981]; rotenone [PMID 29955902]; sodium arsenite [PMID 29301061, 37682722]; sulforaphane [PMID 31838189].
SCN1A is affected by trichostatin A [PMID 14575637, 24935251, 26272509, 27188386]; tris(2-butoxyethyl) phosphate [PMID 29024780]; urethane [PMID 28818685]; valproic acid [PMID 23179753, 24383497, 24935251, 25979313, 26272509, 27188386 and 1 more]; vorinostat [PMID 27188386].